EC 2.1.1.83: 3,7-dimethylquercetin 4'-O-methyltransferase (BRENDA)
Reaction: S-adenosyl-L-methionine + 5,3',4'-trihydroxy-3,7-dimethoxyflavone = S-adenosyl-L-homocysteine + 5,3'-dihydroxy-3,7,4'-trimethoxyflavone
Class: Transferases > Transferring one-carbon groups > Methyltransferases
Synonyms: 4'-OMT, flavonol 4'-O-methyltransferase, methyltransferase, flavonol 4'-
KEGG pathways: Biosynthesis of secondary metabolites; Flavone and flavonol biosynthesis
MetaCyc pathways: polymethylated quercetin glucoside biosynthesis I - quercetin series (Chrysosplenium); polymethylated quercetin glucoside biosynthesis II - quercetagetin series (Chrysosplenium)

Protein:
- Chrysosplenium americanum [De Luca 1985a, De Luca 1985b, Khouri 1987]

Reaction and mechanism:
- S-adenosyl-L-methionine + 5,3',4'-trihydroxy-3,7-dimethoxyflavone = S-adenosyl-L-homocysteine + 5,3'-dihydroxy-3,7,4'-trimethoxyflavone (mechanism); Chrysosplenium americanum [De Luca 1985b]

Natural substrates and products:
- S-adenosyl-L-methionine + 3',4',5-trihydroxy-3,7-dimethoxyflavone -> S-adenosyl-L-homocysteine + 3',5-dihydroxy-3,4',7-trimethoxyflavone (trivial name 3,7-dimethylquercetin, enzyme does not act on flavones, dihydroflavonols or their glucosides, involved with EC 2.1.1.76 and 2.1.1.82 in the methylation of quercitin to 3,7,4'-trimethylquercitin; product: trivial name 3,7,4'-trimethylquercetin); Chrysosplenium americanum [De Luca 1985a]

Substrates and products:
- S-adenosyl-L-methionine + 3',4',5-trihydroxy-3,7-dimethoxyflavone -> S-adenosyl-L-homocysteine + 3',5-dihydroxy-3,4',7-trimethoxyflavone (trivial name 3,7-dimethylquercetin, enzyme does not act on flavones, dihydroflavonols or their glucosides; product: trivial name 3,7,4'-trimethylquercetin); Chrysosplenium americanum [De Luca 1985a]
- S-adenosyl-L-methionine + 3,7-dimethylquercetagetin -> S-adenosyl-L-homocysteine + 3,7,4'-trimethylquercetagetin + H+; Chrysosplenium americanum [De Luca 1985a]

Inhibitors (-):
- 3',5-dihydroxy-3,4,7'-trimethoxyflavone; Chrysosplenium americanum [De Luca 1985b]
- N-ethylmaleimide; Chrysosplenium americanum [De Luca 1985a]
- p-chloromercuribenzoate; Chrysosplenium americanum [De Luca 1985a]
- S-adenosyl-L-homocysteine (product inhibition); Chrysosplenium americanum [De Luca 1985b]

KM:
- 0.015 mM for 3,7-dimethylquercetin; Chrysosplenium americanum [De Luca 1985b]
- 0.13 mM for S-adenosyl-L-methionine; Chrysosplenium americanum [De Luca 1985b]

Specific activity:
- 7.2 µmol/min/mg; Chrysosplenium americanum [De Luca 1985a]

Source tissue:
- leaf; Chrysosplenium americanum [De Luca 1985a, De Luca 1985b]

Molecular weight:
- 57000 Da (gel filtration); Chrysosplenium americanum [De Luca 1985a]

pH optimum:
- 8.8-9; Chrysosplenium americanum [De Luca 1985a]

pH range:
- 7.2-9.5 (approx. 50% of maximal activity at pH 7.2 and 9.5); Chrysosplenium americanum [De Luca 1985a]

Storage:
- -15°C, 200 mM potassium phosphate buffer, pH 8, 20% glycerol, 5 mM dithiothreitol, several months, no loss of activity; Chrysosplenium americanum [De Luca 1985a]
- 4°C, 4-6 weeks, 80% loss of activity; Chrysosplenium americanum [De Luca 1985a]

Purification:
- chromatofocusing on Superose 12 and Mono P; Chrysosplenium americanum [Khouri 1987]

References:
[De Luca 1985a] De Luca, V.; Ibrahim, R.K. Enzymatic synthesis of polymethylated flavonols in Chrysosplenium americanum. I. Partial purification and some properties of S-adenosyl-L-methionine:flavonol 3-, 6-, 7-, and 4-O-methyltransferases (1985), Arch. Biochem. Biophys., 238, 596-605.
[De Luca 1985b] De Luca, V.; Ibrahim, R.K. Enzymatic synthesis of polymethylated flavonols in Chrysosplenium americanum. II. Substrate interaction and product inhibition studies of flavonol 3-, 6-, and 4-O-methyltransferases (1985), Arch. Biochem. Biophys., 238, 606-618.
[Khouri 1987] Khouri, H.E.; Ibrahim, R.K. Resolution of five position-specific flavonoid O-methyltransferases by fast protein liquid chromatofocusing (1987), J. Chromatogr., 407, 291-297.